EC 1.14.12.8: 4-sulfobenzoate 3,4-dioxygenase (BRENDA)
Reaction: 4-Sulfobenzoate + NADH + H+ + O2 = 3,4-dihydroxybenzoate + sulfite + NAD+
Class: Oxidoreductases > Acting on paired donors, with incorporation or reduction of molecular oxygen > With NADH or NADPH as one donor, and incorporation of two atoms of oxygen into the other donor
Synonyms: 4-sulfobenzoate 3,4-dioxygenase system, oxygenase, 4-sulfobenzoate di-
KEGG pathways: Microbial metabolism in diverse environments
MetaCyc pathways: 4-toluenesulfonate degradation I

Protein:
- PSB-4; Comamonas testosteroni PSB-4 [Junker 1996]
- T-2; Comamonas testosteroni T-2, Comamonas testosteroni [Junker 1996, Schläfli Oppenberg 1995, Locher 1991]
- T-2; PSB-4; Comamonas testosteroni [Junker 1996]

Natural substrates and products:
- 4-sulfobenzoate + NADH + O2 -> 3,4-dihydroxybenzoate + sulfite + NAD+ (reaction in toluene-p-sulfonate degradation pathway, simple multi-component dioxygenase of 2, perhaps 3 components: reductase B coupled to dimeric oxygenase, the third component, reductase C, represents only 15% of total activity); Comamonas testosteroni, Comamonas testosteroni T-2 [Locher 1991]

Substrates and products:
- poor substrates: 2-sulfobenzoate, 3-sulfobenzoate, benzenesulfonate, 4-methylbenzenesulfonate, 4-hydroxybenzenesulfonate, 4-aminobenzenesulfonate, 4-nitrobenzenesulfonate, 4-chloro-benzenesulfonate, 4-sulfophenylacetate, 4-sulfophenylpropionate, 4-sulfophenylbutyrate, no substrates are: benzoate, 4-methylbenzoate, 4-hydroxybenzoate, 4-aminobenzoate, 4-nitrobenzoate, 4-chlorobenzoate; Comamonas testosteroni, Comamonas testosteroni T-2 [Locher 1991]
- 4-sulfobenzoate + NADH + O2 -> 3,4-dihydroxybenzoate + sulfite + NAD+; Comamonas testosteroni, Comamonas testosteroni PSB-4, Comamonas testosteroni T-2, Comamonas testosteroni TER-1: [Junker 1996, Locher 1991]
- 4-sulfobenzoate + NADH + O2 -> 3,4-dihydroxybenzoate + sulfite + NAD+ (the oxygenase component was expressed at high levels, no expression of a specific reductase activity linked to synthesis of the oxygenase could be detected); Comamonas testosteroni, Comamonas testosteroni T-2 [Schläfli Oppenberg 1995]
- 4-toluenesulfonate + NADH + O2 -> ? (the oxygenase component was expressed at high levels, no expression of a specific reductase activity linked to synthesis of the oxygenase could be detected); Comamonas testosteroni, Comamonas testosteroni T-2 [Schläfli Oppenberg 1995]
- 4-toluenesulfonate + NADH + O2 -> ? (this strain requires the reductase (TsaB) of toluenesulfonate methyl monooxygenase in the incompletely expressed sulfobenzoate dioxygenase system (PsbAC)); Comamonas testosteroni, Comamonas testosteroni PSB-4, Comamonas testosteroni T-2, Comamonas testosteroni TER-1: [Junker 1996]

Cofactors:
- no independent ferredoxin; Comamonas testosteroni [Locher 1991]
- FMN (flavoprotein, 1 mol FMN/mol reductase B); Comamonas testosteroni [Locher 1991]
- NADH; Comamonas testosteroni [Locher 1991]

Metals and ions:
- Fe2+; Comamonas testosteroni [Junker 1996]
- Fe2+ (requirement, iron-sulfur protein, 1 mol (2Fe-2S) per mol reductase B, one 2Fe-2S center (Rieske-type) per oxygenase A subunit, atomic absorption spectroscopy); Comamonas testosteroni [Locher 1991]

KM:
- 0.025-0.032 mM for 4-Sulfobenzoate; Comamonas testosteroni [Locher 1991]

Specific activity:
- 0.012 µmol/min/mg (for enzyme system grown on sulfobenzoate); Comamonas testosteroni [Schläfli Oppenberg 1995]
- 0.024 µmol/min/mg (for enzyme system grown on toluenesulfonate); Comamonas testosteroni [Schläfli Oppenberg 1995]
- 0.03 µmol/min/mg (for enzyme system grown on sulfobenzoate); Comamonas testosteroni [Junker 1996]
- 0.11 µmol/min/mg (reductase B); Comamonas testosteroni [Locher 1991]
- 0.8 µmol/min/mg (oxygenase A); Comamonas testosteroni [Locher 1991]
- 138 µmol/min/mg (reductase B, cytochrome c); Comamonas testosteroni [Locher 1991]
- 318 µmol/min/mg (reductase B, ferricyanide); Comamonas testosteroni [Locher 1991]
- 84 µmol/min/mg (reductase B, dichlorophenolindophenol); Comamonas testosteroni [Locher 1991]

Localisation:
- cytoplasm; Comamonas testosteroni [Locher 1991]

Subunits:
- dimer (2 * 50000, oxygenase A, SDS-PAGE); Comamonas testosteroni [Locher 1991]
- monomer (1 * 36000, reductase B, SDS-PAGE); Comamonas testosteroni [Locher 1991]

Molecular weight:
- simple multi-component dioxygenase of two, perhaps three components: reductase B coupled to dimeric oxygenase, reductase C exhibits only 15% of total activity; Comamonas testosteroni [Locher 1991]
- 105000 Da (oxygenase A, native dioxygenase: the enzyme is presumed to be homodimeric, Sephadex G-2000 gel filtration); Comamonas testosteroni [Locher 1991]
- 36000 Da (1 * 36000, reductase B, SDS-PAGE); Comamonas testosteroni [Locher 1991]
- 39000 Da (reductase B, contains 1 mol of FMN and about 2 mol each of iron and inorganic sulfur per mol, Superose gel filtration); Comamonas testosteroni [Locher 1991]
- 47000 Da (reductase B, Sephadex G-2000 gel filtration); Comamonas testosteroni [Locher 1991]
- 50000 Da (2 * 50000, oxygenase A, SDS-PAGE); Comamonas testosteroni [Locher 1991]
- 50000 Da (dioxygenase A, SDS-PAGE); Comamonas testosteroni [Junker 1996]
- 85000 Da (oxygenase A, native dioxygenase: the enzyme is presumed to be homodimeric, Superose gel filtration); Comamonas testosteroni [Locher 1991]

pH optimum:
- 6 (assay at); Comamonas testosteroni [Locher 1991]

Temperature optimum:
- 25 °C (assay at, reductase B); Comamonas testosteroni [Locher 1991]
- 30 °C (assay at); Comamonas testosteroni [Locher 1991]

Stability:
- ammonium sulfate precipitation leads to excessive loss of activity; Comamonas testosteroni [Locher 1991]
- chloride-buffers result in diminished yields during purification; Comamonas testosteroni [Locher 1991]
- glycerol, 30% v/v, stabilizes; Comamonas testosteroni [Locher 1991]
- repeated freezing and thawing inactivates; Comamonas testosteroni [Locher 1991]

Purification:
- purification of the oxygenase system; Comamonas testosteroni [Junker 1996]

References:
[Junker 1996] Junker, F.; Saller, E.; Schläfli Oppenberg, H.R.; Kroneck, P.M.H.; Leisinger, T.; Cook, A.M. Degradative pathways for p-toluenecarboxylate and p-toluenesulfonate and their multicomponent oxygenases in Comamonas testosteroni strains PSB-4 and T-2 (1996), Microbiology, 142, 2419-2427.
[Schläfli Oppenberg 1995] Schläfli Oppenberg, H.R.; Chen, G.; Leisinger, T.; Cook, A.M. Regulation of the degradative pathways from 4-toluenesulphonate and 4-toluenecarboxylate to protocatechuate in Comamonas testosteroni T-2 (1995), Microbiology, 141, 1891-1899.
[Locher 1991] Locher, H.H.; Leisinger, T.; Cook, A.M. 4-Sulphobenzoate 3,4-dioxygenase. Purification and properties of a desulphonative two-component enzyme system from Comamonas testosteroni T-2 (1991), Biochem. J., 274, 833-842.